Scaper (MGI:MGI:1925976)
Organism: Mus musculus
Type: Gene Ontology causal activity model

Annotated activities:
- Scaper acts causally upstream of or within seminiferous tubule development [PMID 32510560]
- Scaper acts causally upstream of or within spermatogenesis (occurs in seminiferous tubule) [PMID 32510560]
- Scaper acts causally upstream of or within spermatogenesis (occurs in testis) [PMID 32510560]
- Scaper acts causally upstream of or within antral ovarian follicle growth [PMID 32510560]
- Scaper acts causally upstream of or within ovarian follicle development (occurs in ovary atretic follicle) [PMID 32510560]
- Scaper has no recorded molecular function [GO_REF:0000015]
- Scaper acts causally upstream of or within ovarian follicle development (occurs in ovary primordial follicle) [PMID 32510560]
- Scaper acts causally upstream of or within retina development in camera-type eye [PMID 28794130]
Other statements:
- Scaper (located in cytoplasm (part of retina)) [PMID 28794130]
- Scaper (located in cytoplasm (part of sperm head; part of spermatozoon)) [PMID 32510560]
- Scaper (located in nucleus (part of spermatozoon; part of sperm head)) [PMID 32510560]
- Scaper (located in ooplasm) [PMID 32510560]